Caption: Downstream signaling elements in the cytoplasmic compartment. Shown are the details of the MLC phosphorylation/dephosphorylation module. The simulation system contains dynamic regulation of MLCK activity through Ca2+-CaM and MLCP activity through phosphorylation by Rho kinase and inhibition by phosphorylated CPI-17. CPI-17 is phosphorylated by PKC that is activated by DAG produced by activated phospholipase C. RhoA that is generated by G-protein exchange with receptor activated G proteins activates Rho kinase, and cG kinase is activated by cGMP.
Paper: A Signal Transduction Pathway Model Prototype II: Application to Ca2+-Calmodulin Signaling and Myosin Light Chain Phosphorylation. Thomas J. Lukas. Biophys J. 2004 Sep;87(3):1417-1425. PMC1304550, F1
Pathway figure: Downstream signaling elements in the cytoplasmic compartment
